Pathway figure: KEGG pathway analysis of differentially expressed genes on cell cycle pathway in AML patient group with high beta-catenin levels vs controls
Paper: Transcriptome Analysis of Beta-Catenin-Related Genes in CD34+ Haematopoietic Stem and Progenitor Cells from Patients with AML. B. Altinok Gunes, et al. Mediterr J Hematol Infect Dis. 2024;16(1). PMC11232677, F7
Text mining of the figure suggests these Homo sapiens genes: ATRX, DDX11, NIPBL, RAD21, MAU2, PLK1, WAPL, SMAD4, TTK, PTTG1, SKP2, MIA, MAD1L1, TRIP13, BUB3, CDC27, CDC20, PCNA, CDC25A, CDC25C, CDC25B, CD82, CCNB1, CDK2, CDK7, CCNB2, TICRR, MTBP, CDC45, CDC6, E2F1, CD7, DBF4, CDC14A, CDC14B

Caption: KEGG pathway analysis of differentially expressed genes on cell cycle pathway in AML patient group with high beta-catenin levels vs controls. Red color represents up-regulated in AML patients
